ZNF558 (zinc finger protein 558)
Signalling relations curated in SPIKE. Organism: Homo sapiens.

- Interacts with: EXOSC5 (Y2H) [PMID 17145710]